MNXR170138: reaction in the MetaNetX namespace

Reaction: beta-muricholate (MNXM44153) + allodeoxycholoyl-CoA (MNXM745330) = allodeoxycholate (MNXM737193) + beta-muricholoyl-CoA (MNXM745332)
Mass and charge balanced.

The same reaction in each source database:
- Rhea 53788: beta-muricholate + allodeoxycholoyl-CoA = beta-muricholoyl-CoA + allodeoxycholate
